Pathway figure: Mechanical force induced AT1R activation and downstream effects
Paper: Mechanical dynamics in live cells and fluorescence-based force/tension sensors. Chao Yang, et al. Biochim Biophys Acta. ;1853(8):1889-1904. PMC4841255, F3
Automatic matches of the figure's words to Homo sapiens gene names (unchecked): PLCB1, PLCB2, PLCB3, PLCB4, HSPG2, PLCE1, PLCZ1, PLCD1, PLCD3, PLCD4, PLCG1, PLCG2, AGTR1, PLA2G1B, PLA2G2A, PLA2G6, PLA2G3, PLA2G5, PLA2G7, PLA2G10, PLA2G12A, PLA2G12B, PLA2G2C, PLA2G2D, PLA2G2E, PLA2G2F, PLA2G4A, PLA2G4C, PLA2G4D, NACA2

Caption: Mechanical force induced AT1R activation and downstream effects. TRPC channels are activated by mechanical stimulation of AT1R via a PLC-dependent signaling pathway, resulting in membrane depolarization, opening of L type voltage-gated calcium channels (not shown), and elevation of the free intracellular calcium concentration; which leads to force development, cell shortening and vasoconstriction.
